Progress of Crude Oil Gasification Technology Assisted by Microorganisms in Reservoirs
Progress of Crude Oil Gasification Technology Assisted by Microorganisms in Reservoirs. Shumin Ni, et al. Microorganisms. 2024 Apr;12(4). PMC11051786, F5

Metabolic processes of benzene and alkane under different activation pathways of anaerobic degradation initiation
